MNXR193145: reaction in the MetaNetX namespace

Reaction: 25-hydroxycholest-4-en-3-one (MNXM1119265) = (25R)-3-oxocholest-4-en-26-ol (MNXM145954)
Mass and charge balanced.
Compounds:
- 25-hydroxycholest-4-en-3-one (MNXM1119265; chebi:155845), C27H44O2, charge 0, SMILES C[C@H](CCCC(C)(C)O)[C@H]1CC[C@H]2[C@@H]3CCC4=CC(=O)CC[C@]4(C)[C@H]3CC[C@]12C
- (25R)-3-oxocholest-4-en-26-ol (MNXM145954; chebi:83861), C27H44O2, charge 0, SMILES C[C@@H](CO)CCC[C@@H](C)[C@H]1CC[C@H]2[C@@H]3CCC4=CC(=O)CC[C@]4(C)[C@H]3CC[C@]12C

The same reaction in each source database:
- MetaCyc RXN-21457: 25-hydroxycholest-4-en-3-one => (25R)-26-hydroxycholest-4-en-3-one
